One subsystem of Smallbone2013 - Yeast metabolic model with modular rate law (BioModels BIOMD0000000472), a genome-scale metabolic model of Saccharomyces cerevisiae S288C: 3 reactions.
The model assigns no subsystems; reactions are grouped by the KEGG pathway of their KEGG reaction, so a group may be only a fragment of its pathway.

1. serine palmitotransferase
   L-serine + palmitoyl-CoA ⇌ 3-ketosphinganine + CO2 + CoA  (cell)
   KEGG R01281

2. 3-dehydrosphinganine reductase
   3-ketosphinganine + NADPH ⇌ NADP(+) + sphinganine  (cell)
   KEGG R02978

3. phytosphingosine synthesis
   NADPH + oxygen + sphinganine ⇌ NADP(+) + phytosphingosine  (cell)
   KEGG R06525

Subsystem: Sphingolipid metabolism